Reaction catalysed:
- N-acetyl-alpha-D-glucosaminyl-di-trans,octa-cis-undecaprenyl diphosphate + UDP-alpha-D-galactose = beta-D-Gal-(1->3)-alpha-D-GlcNAc-di-trans,octa-cis-undecaprenyl diphosphate + UDP + H(+)
Rhea reactions: N-acetyl-alpha-D-glucosaminyl-di-trans,octa-cis-undecaprenyl diphosphate + UDP-alpha-D-galactose = beta-D-Gal-(1->3)-alpha-D-GlcNAc-di-trans,octa-cis-undecaprenyl diphosphate + UDP + H(+) (RHEA:36747)
Cofactors recorded on its proteins: Mn(2+) (1)
Pathways recorded on its proteins:
- Bacterial outer membrane biogenesis; LPS O-antigen biosynthesis (1)

Swiss-Prot proteins (1 in 1 organisms):
- Escherichia coli: wbbD (Q03084)

This is EC 2.4.1.303, UDP-Gal:alpha-D-GlcNAc-diphosphoundecaprenol beta-1,3-galactosyltransferase.
Class: Transferases (EC 2.-.-.-) > Glycosyltransferases (EC 2.4.-.-) > Hexosyltransferases (EC 2.4.1.-)
Comments:
- The enzyme is involved in the the biosynthesis of the O-polysaccharide repeating unit of Escherichia coli O7:K1 (VW187). cf. EC 2.4.1.343.
